Organism: Homo sapiens
EC: 3.1.1.-, 3.1.1.5
Specific function: Serine hydrolase, whose specific chemical modification by certain organophosphorus (OP) compounds leads to distal axonopathy (By similarity).

Reactions
1-Acyl-sn-glycero-3-phosphocholine + Water = Glycerophosphocholine + Fatty acid (experimental data; R02746)
2-Acyl-sn-glycero-3-phosphocholine + Water = Glycerophosphocholine + Fatty acid (experimental data; R02747)
1-Acyl-sn-glycero-3-phosphoethanolamine + Water = Fatty acid + sn-glycero-3-Phosphoethanolamine (experimental data; R03416)
2-Acyl-sn-glycero-3-phosphoethanolamine + Water = Fatty acid + sn-glycero-3-Phosphoethanolamine (experimental data; R03417)

Pathways
Glycerophospholipid metabolism (map00564)

Associated metabolites
Water; Glycerophosphocholine; sn-glycero-3-Phosphoethanolamine; Lysophosphatidylcholine

Gene Ontology
Biological process: lipid metabolic process
Cellular component: mitochondrial membrane; lysosomal membrane; nuclear membrane; endoplasmic reticulum; integral to membrane
Molecular function: hydrolase activity

Protein: Patatin-like phospholipase domain-containing protein 7 (gene PNPLA7, UniProt Q6ZV29, HMDBP11883)